Candidate Homo sapiens genes, from OCR of the figure and alias matching: IRS1, PPARA, MDM2, TSC2, TSC1, RHEB, BAD, MTOR

Caption: PPARα and AMPK activities in the cancer cells exposed to energetic stress. AMPK switches on p53-dependent cell cycle metabolic check point and autophagy and blocks Akt/mTOR protein de novo synthesis pathway. PPARα induces cell cycle arrest and downregulates Akt neutralizing its antiapoptotic actions. For more details, see the text. Arrowheads represent activation/upregulation, and blunted lines indicate inhibition/downregulation of the cellular proteins or processes. IRS-1—insulin receptor substrate-1; mTOR—mammalian target of rpamycin kinase; TSC1—tuberous sclerosis 1 (hamartin); TSC2—tuberous sclerosis 2 (tuberin).
Paper: Anticancer Properties of PPARα-Effects on Cellular Metabolism and Inflammation. Maja Grabacka, et al. PPAR Res. 2008;2008:930705. PMC2396219, Figure 2
Pathway figure: PPARA and AMPK activities in the cancer cells exposed to energetic stress
